A KEGG ortholog group

Name of this ortholog: p-hydroxybenzoic acid efflux pump subunit AaeA
KEGG ortholog K15548
Symbol: aaeA

[Genes in model organisms]
- Escherichia coli K-12 MG1655: aaeA
